Enzyme Inhibitors (part 8 of 9)
Homo sapiens, Comparative Toxicogenomics Database, MeSH D004791

- [Enzyme Inhibitors results in decreased activity of OGA protein] which results in increased O-linked glycosylation of SLC9A2 protein (PMID 23301498)
- [Enzyme Inhibitors results in decreased activity of OGA protein] which results in increased O-linked glycosylation of SLFN11 protein (PMID 23301498)
- [Enzyme Inhibitors results in decreased activity of OGA protein] which results in increased O-linked glycosylation of SLK protein (PMID 23301498)
- [Enzyme Inhibitors results in decreased activity of OGA protein] which results in increased O-linked glycosylation of SLMAP protein (PMID 23301498)
- [Enzyme Inhibitors results in decreased activity of OGA protein] which results in increased O-linked glycosylation of SLTM protein (PMID 23301498)
- [Enzyme Inhibitors results in decreased activity of OGA protein] which results in increased O-linked glycosylation of SMAD4 protein (PMID 23301498)
- [Enzyme Inhibitors results in decreased activity of OGA protein] which results in increased O-linked glycosylation of SMAP1 protein (PMID 23301498)
- [Enzyme Inhibitors results in decreased activity of OGA protein] which results in increased O-linked glycosylation of SMARCB1 protein (PMID 23301498)
- [Enzyme Inhibitors results in decreased activity of OGA protein] which results in increased O-linked glycosylation of SMARCC1 protein (PMID 23301498)
- [Enzyme Inhibitors results in decreased activity of OGA protein] which results in increased O-linked glycosylation of SMARCC2 protein (PMID 23301498)
- [Enzyme Inhibitors results in decreased activity of OGA protein] which results in increased O-linked glycosylation of SMC1B protein (PMID 23301498)
- [Enzyme Inhibitors results in decreased activity of OGA protein] which results in increased O-linked glycosylation of SMC2 protein (PMID 23301498)
- [Enzyme Inhibitors results in decreased activity of OGA protein] which results in increased O-linked glycosylation of SMCHD1 protein (PMID 23301498)
- [Enzyme Inhibitors results in decreased activity of OGA protein] which results in increased O-linked glycosylation of SMN1 protein (PMID 23301498)
- [Enzyme Inhibitors results in decreased activity of OGA protein] which results in increased O-linked glycosylation of SMNDC1 protein (PMID 23301498)
- [Enzyme Inhibitors results in decreased activity of OGA protein] which results in increased O-linked glycosylation of SMYD5 protein (PMID 23301498)
- [Enzyme Inhibitors results in decreased activity of OGA protein] which results in increased O-linked glycosylation of SNAPIN protein (PMID 23301498)
- [Enzyme Inhibitors results in decreased activity of OGA protein] which results in increased O-linked glycosylation of SND1 protein (PMID 23301498)
- [Enzyme Inhibitors results in decreased activity of OGA protein] which results in increased O-linked glycosylation of SNRNP200 protein (PMID 23301498)
- [Enzyme Inhibitors results in decreased activity of OGA protein] which results in increased O-linked glycosylation of SNRNP70 protein (PMID 23301498)
- [Enzyme Inhibitors results in decreased activity of OGA protein] which results in increased O-linked glycosylation of SNRPA1 protein (PMID 23301498)
- [Enzyme Inhibitors results in decreased activity of OGA protein] which results in increased O-linked glycosylation of SNRPC protein (PMID 23301498)
- [Enzyme Inhibitors results in decreased activity of OGA protein] which results in increased O-linked glycosylation of SNRPD2 protein (PMID 23301498)
- [Enzyme Inhibitors results in decreased activity of OGA protein] which results in increased O-linked glycosylation of SNRPE protein (PMID 23301498)
- [Enzyme Inhibitors results in decreased activity of OGA protein] which results in increased O-linked glycosylation of SNW1 protein (PMID 23301498)
- [Enzyme Inhibitors results in decreased activity of OGA protein] which results in increased O-linked glycosylation of SNX1 protein (PMID 23301498)
- [Enzyme Inhibitors results in decreased activity of OGA protein] which results in increased O-linked glycosylation of SNX27 protein (PMID 23301498)
- [Enzyme Inhibitors results in decreased activity of OGA protein] which results in increased O-linked glycosylation of SNX2 protein (PMID 23301498)
- [Enzyme Inhibitors results in decreased activity of OGA protein] which results in increased O-linked glycosylation of SNX5 protein (PMID 23301498)
- [Enzyme Inhibitors results in decreased activity of OGA protein] which results in increased O-linked glycosylation of SNX6 protein (PMID 23301498)
- [Enzyme Inhibitors results in decreased activity of OGA protein] which results in increased O-linked glycosylation of SNX8 protein (PMID 23301498)
- [Enzyme Inhibitors results in decreased activity of OGA protein] which results in increased O-linked glycosylation of SOD1 protein (PMID 23301498)
- [Enzyme Inhibitors results in decreased activity of OGA protein] which results in increased O-linked glycosylation of SOD2 protein (PMID 23301498)
- [Enzyme Inhibitors results in decreased activity of OGA protein] which results in increased O-linked glycosylation of SON protein (PMID 23301498)
- [Enzyme Inhibitors results in decreased activity of OGA protein] which results in increased O-linked glycosylation of SORBS3 protein (PMID 23301498)
- [Enzyme Inhibitors results in decreased activity of OGA protein] which results in increased O-linked glycosylation of SORD protein (PMID 23301498)
- [Enzyme Inhibitors results in decreased activity of OGA protein] which results in increased O-linked glycosylation of SOWAHC protein (PMID 23301498)
- [Enzyme Inhibitors results in decreased activity of OGA protein] which results in increased O-linked glycosylation of SP1 protein (PMID 23301498)
- [Enzyme Inhibitors results in decreased activity of OGA protein] which results in increased O-linked glycosylation of SP3 protein (PMID 23301498)
- [Enzyme Inhibitors results in decreased activity of OGA protein] which results in increased O-linked glycosylation of SPAG7 protein (PMID 23301498)
- [Enzyme Inhibitors results in decreased activity of OGA protein] which results in increased O-linked glycosylation of SPART protein (PMID 23301498)
- [Enzyme Inhibitors results in decreased activity of OGA protein] which results in increased O-linked glycosylation of SPEN protein (PMID 23301498)
- [Enzyme Inhibitors results in decreased activity of OGA protein] which results in increased O-linked glycosylation of SPOUT1 protein (PMID 23301498)
- [Enzyme Inhibitors results in decreased activity of OGA protein] which results in increased O-linked glycosylation of SPTAN1 protein (PMID 23301498)
- [Enzyme Inhibitors results in decreased activity of OGA protein] which results in increased O-linked glycosylation of SPTBN1 protein (PMID 23301498)
- [Enzyme Inhibitors results in decreased activity of OGA protein] which results in increased O-linked glycosylation of SPTBN2 protein (PMID 23301498)
- [Enzyme Inhibitors results in decreased activity of OGA protein] which results in increased O-linked glycosylation of SRBD1 protein (PMID 23301498)
- [Enzyme Inhibitors results in decreased activity of OGA protein] which results in increased O-linked glycosylation of SRCAP protein (PMID 23301498)
- [Enzyme Inhibitors results in decreased activity of OGA protein] which results in increased O-linked glycosylation of SREK1 protein (PMID 23301498)
- [Enzyme Inhibitors results in decreased activity of OGA protein] which results in increased O-linked glycosylation of SRGAP2 protein (PMID 23301498)
- [Enzyme Inhibitors results in decreased activity of OGA protein] which results in increased O-linked glycosylation of SRP14 protein (PMID 23301498)
- [Enzyme Inhibitors results in decreased activity of OGA protein] which results in increased O-linked glycosylation of SRP19 protein (PMID 23301498)
- [Enzyme Inhibitors results in decreased activity of OGA protein] which results in increased O-linked glycosylation of SRP68 protein (PMID 23301498)
- [Enzyme Inhibitors results in decreased activity of OGA protein] which results in increased O-linked glycosylation of SRP9 protein (PMID 23301498)
- [Enzyme Inhibitors results in decreased activity of OGA protein] which results in increased O-linked glycosylation of SRPK1 protein (PMID 23301498)
- [Enzyme Inhibitors results in decreased activity of OGA protein] which results in increased O-linked glycosylation of SRPK2 protein (PMID 23301498)
- [Enzyme Inhibitors results in decreased activity of OGA protein] which results in increased O-linked glycosylation of SRPRA protein (PMID 23301498)
- [Enzyme Inhibitors results in decreased activity of OGA protein] which results in increased O-linked glycosylation of SRPRB protein (PMID 23301498)
- [Enzyme Inhibitors results in decreased activity of OGA protein] which results in increased O-linked glycosylation of SRRM2 protein (PMID 23301498)
- [Enzyme Inhibitors results in decreased activity of OGA protein] which results in increased O-linked glycosylation of SRRT protein (PMID 23301498)
- [Enzyme Inhibitors results in decreased activity of OGA protein] which results in increased O-linked glycosylation of SRSF10 protein (PMID 23301498)
- [Enzyme Inhibitors results in decreased activity of OGA protein] which results in increased O-linked glycosylation of SRSF11 protein (PMID 23301498)
- [Enzyme Inhibitors results in decreased activity of OGA protein] which results in increased O-linked glycosylation of SRSF12 protein (PMID 23301498)
- [Enzyme Inhibitors results in decreased activity of OGA protein] which results in increased O-linked glycosylation of SRSF1 protein (PMID 23301498)
- [Enzyme Inhibitors results in decreased activity of OGA protein] which results in increased O-linked glycosylation of SRSF3 protein (PMID 23301498)
- [Enzyme Inhibitors results in decreased activity of OGA protein] which results in increased O-linked glycosylation of SRSF9 protein (PMID 23301498)
- [Enzyme Inhibitors results in decreased activity of OGA protein] which results in increased O-linked glycosylation of SS18 protein (PMID 23301498)
- [Enzyme Inhibitors results in decreased activity of OGA protein] which results in increased O-linked glycosylation of SSBP1 protein (PMID 23301498)
- [Enzyme Inhibitors results in decreased activity of OGA protein] which results in increased O-linked glycosylation of SSB protein (PMID 23301498)
- [Enzyme Inhibitors results in decreased activity of OGA protein] which results in increased O-linked glycosylation of ST13 protein (PMID 23301498)
- [Enzyme Inhibitors results in decreased activity of OGA protein] which results in increased O-linked glycosylation of STAT5B protein (PMID 23301498)
- [Enzyme Inhibitors results in decreased activity of OGA protein] which results in increased O-linked glycosylation of STAU1 protein (PMID 23301498)
- [Enzyme Inhibitors results in decreased activity of OGA protein] which results in increased O-linked glycosylation of STIP1 protein (PMID 23301498)
- [Enzyme Inhibitors results in decreased activity of OGA protein] which results in increased O-linked glycosylation of STK24 protein (PMID 23301498)
- [Enzyme Inhibitors results in decreased activity of OGA protein] which results in increased O-linked glycosylation of STK39 protein (PMID 23301498)
- [Enzyme Inhibitors results in decreased activity of OGA protein] which results in increased O-linked glycosylation of STOML2 protein (PMID 23301498)
- [Enzyme Inhibitors results in decreased activity of OGA protein] which results in increased O-linked glycosylation of STRAP protein (PMID 23301498)
- [Enzyme Inhibitors results in decreased activity of OGA protein] which results in increased O-linked glycosylation of STRBP protein (PMID 23301498)
- [Enzyme Inhibitors results in decreased activity of OGA protein] which results in increased O-linked glycosylation of STUB1 protein (PMID 23301498)
- [Enzyme Inhibitors results in decreased activity of OGA protein] which results in increased O-linked glycosylation of STX17 protein (PMID 23301498)
- [Enzyme Inhibitors results in decreased activity of OGA protein] which results in increased O-linked glycosylation of SUGP1 protein (PMID 23301498)
- [Enzyme Inhibitors results in decreased activity of OGA protein] which results in increased O-linked glycosylation of SUGP2 protein (PMID 23301498)
- [Enzyme Inhibitors results in decreased activity of OGA protein] which results in increased O-linked glycosylation of SUGT1 protein (PMID 23301498)
- [Enzyme Inhibitors results in decreased activity of OGA protein] which results in increased O-linked glycosylation of SURF2 protein (PMID 23301498)
- [Enzyme Inhibitors results in decreased activity of OGA protein] which results in increased O-linked glycosylation of SURF6 protein (PMID 23301498)
- [Enzyme Inhibitors results in decreased activity of OGA protein] which results in increased O-linked glycosylation of SUSD5 protein (PMID 23301498)
- [Enzyme Inhibitors results in decreased activity of OGA protein] which results in increased O-linked glycosylation of SYAP1 protein (PMID 23301498)
- [Enzyme Inhibitors results in decreased activity of OGA protein] which results in increased O-linked glycosylation of SYNCRIP protein (PMID 23301498)
- [Enzyme Inhibitors results in decreased activity of OGA protein] which results in increased O-linked glycosylation of TACC3 protein (PMID 23301498)
- [Enzyme Inhibitors results in decreased activity of OGA protein] which results in increased O-linked glycosylation of TACO1 protein (PMID 23301498)
- [Enzyme Inhibitors results in decreased activity of OGA protein] which results in increased O-linked glycosylation of TAF10 protein (PMID 23301498)
- [Enzyme Inhibitors results in decreased activity of OGA protein] which results in increased O-linked glycosylation of TAF15 protein (PMID 23301498)
- [Enzyme Inhibitors results in decreased activity of OGA protein] which results in increased O-linked glycosylation of TAF4 protein (PMID 23301498)
- [Enzyme Inhibitors results in decreased activity of OGA protein] which results in increased O-linked glycosylation of TAF5 protein (PMID 23301498)
- [Enzyme Inhibitors results in decreased activity of OGA protein] which results in increased O-linked glycosylation of TAF6 protein (PMID 23301498)
- [Enzyme Inhibitors results in decreased activity of OGA protein] which results in increased O-linked glycosylation of TAGLN2 protein (PMID 23301498)
- [Enzyme Inhibitors results in decreased activity of OGA protein] which results in increased O-linked glycosylation of TALDO1 protein (PMID 23301498)
- [Enzyme Inhibitors results in decreased activity of OGA protein] which results in increased O-linked glycosylation of TARDBP protein (PMID 23301498)
- [Enzyme Inhibitors results in decreased activity of OGA protein] which results in increased O-linked glycosylation of TARS1 protein (PMID 23301498)
- [Enzyme Inhibitors results in decreased activity of OGA protein] which results in increased O-linked glycosylation of TBC1D13 protein (PMID 23301498)
- [Enzyme Inhibitors results in decreased activity of OGA protein] which results in increased O-linked glycosylation of TBC1D15 protein (PMID 23301498)
- [Enzyme Inhibitors results in decreased activity of OGA protein] which results in increased O-linked glycosylation of TBC1D24 protein (PMID 23301498)
- [Enzyme Inhibitors results in decreased activity of OGA protein] which results in increased O-linked glycosylation of TBC1D4 protein (PMID 23301498)
- [Enzyme Inhibitors results in decreased activity of OGA protein] which results in increased O-linked glycosylation of TBC1D5 protein (PMID 23301498)
- [Enzyme Inhibitors results in decreased activity of OGA protein] which results in increased O-linked glycosylation of TBCB protein (PMID 23301498)
- [Enzyme Inhibitors results in decreased activity of OGA protein] which results in increased O-linked glycosylation of TBCD protein (PMID 23301498)
- [Enzyme Inhibitors results in decreased activity of OGA protein] which results in increased O-linked glycosylation of TBCE protein (PMID 23301498)
- [Enzyme Inhibitors results in decreased activity of OGA protein] which results in increased O-linked glycosylation of TBL2 protein (PMID 23301498)
- [Enzyme Inhibitors results in decreased activity of OGA protein] which results in increased O-linked glycosylation of TBR1 protein (PMID 23301498)
- [Enzyme Inhibitors results in decreased activity of OGA protein] which results in increased O-linked glycosylation of TCEA1 protein (PMID 23301498)
- [Enzyme Inhibitors results in decreased activity of OGA protein] which results in increased O-linked glycosylation of TCERG1 protein (PMID 23301498)
- [Enzyme Inhibitors results in decreased activity of OGA protein] which results in increased O-linked glycosylation of TCF20 protein (PMID 23301498)
- [Enzyme Inhibitors results in decreased activity of OGA protein] which results in increased O-linked glycosylation of TCOF1 protein (PMID 23301498)
- [Enzyme Inhibitors results in decreased activity of OGA protein] which results in increased O-linked glycosylation of TCP11L1 protein (PMID 23301498)
- [Enzyme Inhibitors results in decreased activity of OGA protein] which results in increased O-linked glycosylation of TCP1 protein (PMID 23301498)
- [Enzyme Inhibitors results in decreased activity of OGA protein] which results in increased O-linked glycosylation of TEFM protein (PMID 23301498)
- [Enzyme Inhibitors results in decreased activity of OGA protein] which results in increased O-linked glycosylation of TES protein (PMID 23301498)
- [Enzyme Inhibitors results in decreased activity of OGA protein] which results in increased O-linked glycosylation of TEX10 protein (PMID 23301498)
- [Enzyme Inhibitors results in decreased activity of OGA protein] which results in increased O-linked glycosylation of TFAM protein (PMID 23301498)
- [Enzyme Inhibitors results in decreased activity of OGA protein] which results in increased O-linked glycosylation of TFCP2 protein (PMID 23301498)
- [Enzyme Inhibitors results in decreased activity of OGA protein] which results in increased O-linked glycosylation of TFG protein (PMID 23301498)
- [Enzyme Inhibitors results in decreased activity of OGA protein] which results in increased O-linked glycosylation of TGFBR3 protein (PMID 23301498)
- [Enzyme Inhibitors results in decreased activity of OGA protein] which results in increased O-linked glycosylation of THAP9 protein (PMID 23301498)
- [Enzyme Inhibitors results in decreased activity of OGA protein] which results in increased O-linked glycosylation of THOC1 protein (PMID 23301498)
- [Enzyme Inhibitors results in decreased activity of OGA protein] which results in increased O-linked glycosylation of THOC3 protein (PMID 23301498)
- [Enzyme Inhibitors results in decreased activity of OGA protein] which results in increased O-linked glycosylation of THOC6 protein (PMID 23301498)
- [Enzyme Inhibitors results in decreased activity of OGA protein] which results in increased O-linked glycosylation of THOP1 protein (PMID 23301498)
- [Enzyme Inhibitors results in decreased activity of OGA protein] which results in increased O-linked glycosylation of THRAP3 protein (PMID 23301498)
- [Enzyme Inhibitors results in decreased activity of OGA protein] which results in increased O-linked glycosylation of THUMPD1 protein (PMID 23301498)
- [Enzyme Inhibitors results in decreased activity of OGA protein] which results in increased O-linked glycosylation of THUMPD3 protein (PMID 23301498)
- [Enzyme Inhibitors results in decreased activity of OGA protein] which results in increased O-linked glycosylation of THYN1 protein (PMID 23301498)
- [Enzyme Inhibitors results in decreased activity of OGA protein] which results in increased O-linked glycosylation of TIGAR protein (PMID 23301498)
- [Enzyme Inhibitors results in decreased activity of OGA protein] which results in increased O-linked glycosylation of TIMM50 protein (PMID 23301498)
- [Enzyme Inhibitors results in decreased activity of OGA protein] which results in increased O-linked glycosylation of TIPRL protein (PMID 23301498)
- [Enzyme Inhibitors results in decreased activity of OGA protein] which results in increased O-linked glycosylation of TJP1 protein (PMID 23301498)
- [Enzyme Inhibitors results in decreased activity of OGA protein] which results in increased O-linked glycosylation of TK1 protein (PMID 23301498)
- [Enzyme Inhibitors results in decreased activity of OGA protein] which results in increased O-linked glycosylation of TKT protein (PMID 23301498)
- [Enzyme Inhibitors results in decreased activity of OGA protein] which results in increased O-linked glycosylation of TLK2 protein (PMID 23301498)
- [Enzyme Inhibitors results in decreased activity of OGA protein] which results in increased O-linked glycosylation of TLN1 protein (PMID 23301498)
- [Enzyme Inhibitors results in decreased activity of OGA protein] which results in increased O-linked glycosylation of TMA16 protein (PMID 23301498)
- [Enzyme Inhibitors results in decreased activity of OGA protein] which results in increased O-linked glycosylation of TMED7-TICAM2 protein (PMID 23301498)
- [Enzyme Inhibitors results in decreased activity of OGA protein] which results in increased O-linked glycosylation of TMEM123 protein (PMID 23301498)
- [Enzyme Inhibitors results in decreased activity of OGA protein] which results in increased O-linked glycosylation of TMF1 protein (PMID 23301498)
- [Enzyme Inhibitors results in decreased activity of OGA protein] which results in increased O-linked glycosylation of TMOD3 protein (PMID 23301498)
- [Enzyme Inhibitors results in decreased activity of OGA protein] which results in increased O-linked glycosylation of TMPO protein (PMID 23301498)
- [Enzyme Inhibitors results in decreased activity of OGA protein] which results in increased O-linked glycosylation of TNKS1BP1 protein (PMID 23301498)
- [Enzyme Inhibitors results in decreased activity of OGA protein] which results in increased O-linked glycosylation of TNPO1 protein (PMID 23301498)
- [Enzyme Inhibitors results in decreased activity of OGA protein] which results in increased O-linked glycosylation of TNPO2 protein (PMID 23301498)
- [Enzyme Inhibitors results in decreased activity of OGA protein] which results in increased O-linked glycosylation of TNPO3 protein (PMID 23301498)
- [Enzyme Inhibitors results in decreased activity of OGA protein] which results in increased O-linked glycosylation of TNRC6B protein (PMID 23301498)
- [Enzyme Inhibitors results in decreased activity of OGA protein] which results in increased O-linked glycosylation of TNRC6C protein (PMID 23301498)
- [Enzyme Inhibitors results in decreased activity of OGA protein] which results in increased O-linked glycosylation of TOLLIP protein (PMID 23301498)
- [Enzyme Inhibitors results in decreased activity of OGA protein] which results in increased O-linked glycosylation of TOMM70 protein (PMID 23301498)
- [Enzyme Inhibitors results in decreased activity of OGA protein] which results in increased O-linked glycosylation of TOP2B protein (PMID 23301498)
- [Enzyme Inhibitors results in decreased activity of OGA protein] which results in increased O-linked glycosylation of TOX4 protein (PMID 23301498)
- [Enzyme Inhibitors results in decreased activity of OGA protein] which results in increased O-linked glycosylation of TP53BP1 protein (PMID 23301498)
- [Enzyme Inhibitors results in decreased activity of OGA protein] which results in increased O-linked glycosylation of TP53 protein (PMID 23301498)
- [Enzyme Inhibitors results in decreased activity of OGA protein] which results in increased O-linked glycosylation of TPD52L2 protein (PMID 23301498)
- [Enzyme Inhibitors results in decreased activity of OGA protein] which results in increased O-linked glycosylation of TPI1 protein (PMID 23301498)
- [Enzyme Inhibitors results in decreased activity of OGA protein] which results in increased O-linked glycosylation of TPM3 protein (PMID 23301498)
- [Enzyme Inhibitors results in decreased activity of OGA protein] which results in increased O-linked glycosylation of TPM4 protein (PMID 23301498)
- [Enzyme Inhibitors results in decreased activity of OGA protein] which results in increased O-linked glycosylation of TPP2 protein (PMID 23301498)
- [Enzyme Inhibitors results in decreased activity of OGA protein] which results in increased O-linked glycosylation of TPR protein (PMID 23301498)
- [Enzyme Inhibitors results in decreased activity of OGA protein] which results in increased O-linked glycosylation of TPX2 protein (PMID 23301498)
- [Enzyme Inhibitors results in decreased activity of OGA protein] which results in increased O-linked glycosylation of TRA2B protein (PMID 23301498)
- [Enzyme Inhibitors results in decreased activity of OGA protein] which results in increased O-linked glycosylation of TRAFD1 protein (PMID 23301498)
- [Enzyme Inhibitors results in decreased activity of OGA protein] which results in increased O-linked glycosylation of TRAP1 protein (PMID 23301498)
- [Enzyme Inhibitors results in decreased activity of OGA protein] which results in increased O-linked glycosylation of TRIM25 protein (PMID 23301498)
- [Enzyme Inhibitors results in decreased activity of OGA protein] which results in increased O-linked glycosylation of TRIM28 protein (PMID 23301498)
- [Enzyme Inhibitors results in decreased activity of OGA protein] which results in increased O-linked glycosylation of TRIM33 protein (PMID 23301498)
- [Enzyme Inhibitors results in decreased activity of OGA protein] which results in increased O-linked glycosylation of TRIM65 protein (PMID 23301498)
- [Enzyme Inhibitors results in decreased activity of OGA protein] which results in increased O-linked glycosylation of TRIP13 protein (PMID 23301498)
- [Enzyme Inhibitors results in decreased activity of OGA protein] which results in increased O-linked glycosylation of TRIP6 protein (PMID 23301498)
- [Enzyme Inhibitors results in decreased activity of OGA protein] which results in increased O-linked glycosylation of TRIR protein (PMID 23301498)
- [Enzyme Inhibitors results in decreased activity of OGA protein] which results in increased O-linked glycosylation of TRMT112 protein (PMID 23301498)
- [Enzyme Inhibitors results in decreased activity of OGA protein] which results in increased O-linked glycosylation of TRMT11 protein (PMID 23301498)
- [Enzyme Inhibitors results in decreased activity of OGA protein] which results in increased O-linked glycosylation of TRMT1L protein (PMID 23301498)
- [Enzyme Inhibitors results in decreased activity of OGA protein] which results in increased O-linked glycosylation of TRMT1 protein (PMID 23301498)
- [Enzyme Inhibitors results in decreased activity of OGA protein] which results in increased O-linked glycosylation of TRMT2A protein (PMID 23301498)
- [Enzyme Inhibitors results in decreased activity of OGA protein] which results in increased O-linked glycosylation of TRNT1 protein (PMID 23301498)
- [Enzyme Inhibitors results in decreased activity of OGA protein] which results in increased O-linked glycosylation of TROAP protein (PMID 23301498)
- [Enzyme Inhibitors results in decreased activity of OGA protein] which results in increased O-linked glycosylation of TSG101 protein (PMID 23301498)
- [Enzyme Inhibitors results in decreased activity of OGA protein] which results in increased O-linked glycosylation of TSN protein (PMID 23301498)
- [Enzyme Inhibitors results in decreased activity of OGA protein] which results in increased O-linked glycosylation of TSPAN14 protein (PMID 23301498)
- [Enzyme Inhibitors results in decreased activity of OGA protein] which results in increased O-linked glycosylation of TSR1 protein (PMID 23301498)
- [Enzyme Inhibitors results in decreased activity of OGA protein] which results in increased O-linked glycosylation of TSR2 protein (PMID 23301498)
- [Enzyme Inhibitors results in decreased activity of OGA protein] which results in increased O-linked glycosylation of TSSC4 protein (PMID 23301498)
- [Enzyme Inhibitors results in decreased activity of OGA protein] which results in increased O-linked glycosylation of TST protein (PMID 23301498)
- [Enzyme Inhibitors results in decreased activity of OGA protein] which results in increased O-linked glycosylation of TTC1 protein (PMID 23301498)
- [Enzyme Inhibitors results in decreased activity of OGA protein] which results in increased O-linked glycosylation of TTC4 protein (PMID 23301498)
